iCstr1197FB23 (BioModels MODEL2304270003): Fructose and mannose metabolism
Organism: Corynebacterium striatum
8 reactions and 7 genes.

1. D sorbitol dehydrogenase  D fructose producing (SBTD_D2), EC 1.1.1.14, 1.1.1.15
   NAD+ + D-Sorbitol => D-Fructose + H+ + NADH  (default)
   Genes: I6J27_07435

2. Hexokinase (D-fructose:ATP) (HEX7), EC 2.7.1.1, 2.7.1.4
   ATP + D-Fructose => ADP + D-Fructose 6-phosphate + H+  (default)
   Genes: I6J27_00350

3. Mannose-6-phosphate isomerase (MAN6PI), EC 5.3.1.8
   D-Mannose 6-phosphate <=> D-Fructose 6-phosphate  (default)
   Genes: I6J27_12640

4. Triose-phosphate isomerase (TPI), EC 5.3.1.1
   Dihydroxyacetone phosphate <=> Glyceraldehyde 3-phosphate  (default)
   Genes: I6J27_09850

5. GDP-mannose phyrophosphatase (GDPMNP), EC 3.6.1.-, 3.6.1.21
   GDP-D-mannose + H2O => GMP + 2 H+ + D-Mannose 1-phosphate  (default)

6. Mannose 1 phosphate guanylyltransferase (MAN1PT), EC 2.7.7.13
   GTP + H+ + D-Mannose 1-phosphate => GDP-D-mannose + Diphosphate  (default)
   Genes: I6J27_12705

7. Mannose-1-phosphate guanylyltransferase (GDP) (MAN1PT2), EC 2.7.7.22
   GDP + H+ + D-Mannose 1-phosphate => GDP-D-mannose + Phosphate  (default)
   Genes: I6J27_12705

8. Phosphomannomutase (PMANM), EC 5.4.2.8
   D-Mannose 1-phosphate <=> D-Mannose 6-phosphate  (default)
   Genes: I6J27_12680 or I6J27_06865